Caption: The proteasome contains a 20S multicatalytic core and one or two 19S regulatory caps. IκB–α, a proteasome substrate traps the active form of NF-κB (a dimer of RelA and p50, or of RelB and p52) in the cytosol. NFκB p50 or p52 are generated from the inactive precursor p105 or p100, respectively, through proteasome partial cleavage. After phosphorylation by IKK, a polyubiquitin chain (red square, ubiqutin) is attached to IκB-α with the help of β-TrCP E3 ligase. Then IκB-α is recognized and degraded by the proteasome, setting NF-κB free. The free, active NF-κB complex then enters into nucleus to transactivate target genes required for tumor proliferation. The selected terpenoids could target the ubiquitin-proteasome and NF-κB pathways at indicated specific steps, resulting in apoptosis induction and tumor growth inhibition.
Paper: Targeting Apoptosis Pathway with Natural Terpenoids: Implications for Treatment of Breast and Prostate Cancer. Huanjie Yang, et al. Curr Drug Targets. ;11(6):733-744. PMC3306610, F1
Pathway figure: Targeting Apoptosis Pathway with Natural Terpenoids: Implications for Treatment of Breast and Prostate Cancer
